Lipid mediators in benign and malignant hematopoiesis
A Role for Lipid Mediators in Acute Myeloid Leukemia. Andreas Loew, et al. Int J Mol Sci. 2019 May;20(10):2425. PMC6567850, F3

Lipid mediators in benign and malignant hematopoiesis. In benign hematopoiesis, PGE2 is secreted in large amounts in the osetoblastic niche and increases stem cell homing, and long-term LSC numbers. The role of lipoxins is still not fully understood, however lipoxins are required for stem cell quiescence and long-term renewal. In AML, LSC are considered to be chemoresistant and responsible for disease relapse. Self-renewal and maintenance of LSC in the bone marrow niche are increasingly better understood and growing data show alterations of lipid pathway enzymes suggesting eicosanoid pathways are active in leukemic blasts. HSC: hematopoietic stem cell, LSC: Leukemic stem cell; CAR cell: CXCL12-abundant reticular cell; PGE2: Prostaglandin E2; EP2: Prostaglandin E receptor 2; EP3: Prostaglandin E receptor 3; PLA2: Phospholipase A2.
